a 1-acyl-sn-glycerol + a 1,2-diacyl-sn-glycero-3-phosphocholine = a 1,3-diacyl-sn-glycerol + a 2-acyl-sn-glycero-3-phosphocholine
Rhea reaction RHEA:78031

Left side:
- a 1-acyl-sn-glycerol [1-acyl-sn-glycerol]: CHEBI:64683; formula C4H7O4R, charge 0; SMILES *C(=O)OC[C@@H](O)CO
- a 1,2-diacyl-sn-glycero-3-phosphocholine [1,2-diacyl-sn-glycero-3-phosphocholine]: CHEBI:57643; formula C10H18NO8PR2, charge 0; SMILES [1*]C(=O)OC[C@H](COP(=O)([O-])OCC[N+](C)(C)C)OC([2*])=O
Right side:
- a 1,3-diacyl-sn-glycerol [1,3-diacyl-sn-glycerol]: CHEBI:77272; formula C5H6O5R2, charge 0; SMILES [1*]C(=O)OC[C@@H](O)COC([2*])=O
- a 2-acyl-sn-glycero-3-phosphocholine [2-acyl-sn-glycero-3-phosphocholine]: CHEBI:57875; formula C9H19NO7PR, charge 0; SMILES [1*]C(=O)O[C@H](CO)COP(=O)([O-])OCC[N+](C)(C)C
Reaction SMILES (left to right): *C(=O)OC[C@@H](O)CO.[1*]C(=O)OC[C@]([H])(COP(=O)([O-])OCC[N+](C)(C)C)OC([2*])=O>>[1*]C(=O)OC[C@@H](O)COC([2*])=O.[1*]C(=O)O[C@H](CO)COP(=O)([O-])OCC[N+](C)(C)C
Status: preliminary, chemically balanced.
Specific form of: a 1-acyl-sn-glycerol + a 1,2-diacyl-sn-glycero-3-phosphocholine = a monoacyl-sn-glycero-3-phosphocholine + a 1,3-diacyl-sn-glycerol (RHEA:44464)

Literature: PMID:17626977
